Reaction: diphosphate + tRNA containing 6-isopentenyladenosine = isopentenyl diphosphate + tRNA
Not balanced or not checked.
Compounds:
- diphosphate (MNXM11; chebi:33019), HO7P2, charge -3, SMILES [H]OP(=O)([O-])OP(=O)([O-])[O-]
- tRNA containing 6-isopentenyladenosine (MNXM741488; seedM:cpd12546)
- isopentenyl diphosphate (MNXM83; chebi:128769), C5H9O7P2, charge -3, SMILES C=C(C)CCOP(=O)([O-])OP(=O)([O-])[O-]
- tRNA (MNXM91319; keggC:C00066), C15H25O16P2*3, charge 0, SMILES [*][C@@H]1O[C@H](COP(=O)(O)O[C@H]2[C@@H](O)[C@H]([*])O[C@@H]2COP(=O)(O)O[C@H]2[C@@H](O)[C@H]([*])O[C@@H]2CO)[C@@H](O)[C@H]1O

The same reaction in each source database:
- ModelSEED: Isopentenyldiphosphate + tRNA = PPi + tRNA containing 6-isopentenyladenosine

Names: Isopentenyl-diphosphate:tRNA isopentenyltransferase
EC numbers: 2.5.1.8 (Transferred entry: 2.5.1.75)
Source identifiers: ModelSEED rxn05933
MetaNetX MNXR135086
